Organism: Homo sapiens
Type: enzyme
Location: Peripheral membrane protein; Mitochondrion inner membrane; Matrix side
General function: Involved in NADH dehydrogenase (ubiquinone) activity
Specific function: Accessory subunit of the mitochondrial membrane respiratory chain NADH dehydrogenase (Complex I), that is believed to be not involved in catalysis. Complex I functions in the transfer of electrons from NADH to the respiratory chain. The immediate electron acceptor for the enzyme is believed to be ubiquinone
Domains: Complex1_LYR (PF05347)

Associated metabolites:
NADH; Sulfide; Fe2+; NAD; FAD; QH2; Ubiquinone-1; Ubiquinone-2

References:
PMID 14702039, PMID 15489334, PMID 18691976, PMID 11042152, PMID 12611891, PMID 10077726, PMID 10944468

Protein: NADH dehydrogenase [ubiquinone] 1 beta subcomplex subunit 9 (gene NDUFB9, UniProt Q9Y6M9, HMDBP00187, locus 8q13.3); also called CI-B22, Complex I-B22, LYR motif-containing protein 3, NADH-ubiquinone oxidoreductase B22 subunit